# DHCR24
Organism: Homo sapiens
Protein name: Delta(24)-sterol reductase

Receptors in cell-cell communication lists:
1. RORA (Nuclear receptor ROR-alpha): listed by OmniPath ligrecextra; PMID 12467577
2. RORC (Nuclear receptor ROR-gamma): listed by OmniPath ligrecextra